Text mining of the figure suggests these Homo sapiens genes: ABI1, AN

Caption: The DEGs involved in the plant hormone signal transduction pathway.
Paper: Integrated Lipidomic and Transcriptomic Analysis Reveals Phospholipid Changes in Somatic Embryos of Picea asperata in Response to Partial Desiccation. Juanjuan Ling, et al. Int J Mol Sci. 2022 Jun;23(12):6494. PMC9223630, F7
Pathway figure: Integrated Lipidomic and Transcriptomic Analysis Reveals Phospholipid Changes in Somatic Embryos of Picea asperata in Response to Partial Desiccation
